Glycogen synthase kinase-3 beta (gene GSK3B, UniProt P49841, HMDBP01162, locus 3q13.3); also called GSK-3 beta

Organism: Homo sapiens
Type: enzyme
EC: 2.7.11.26, 2.7.11.1
Location: Nucleus; Cytoplasm
General function: Involved in protein kinase activity
Specific function: Participates in the Wnt signaling pathway. Implicated in the hormonal control of several regulatory proteins including glycogen synthase, MYB and the transcription factor JUN. Phosphorylates JUN at sites proximal to its DNA-binding domain, thereby reducing its affinity for DNA. Phosphorylates MUC1 in breast cancer cells, and decreases the interaction of MUC1 with CTNNB1/beta-catenin. Phosphorylates CTNNB1/beta-catenin. Phosphorylates SNAI1
Domains: Pkinase (PF00069)

Associated metabolites
Adenosine triphosphate; ADP; Lithium (PMID 16733521, 17628506, 19754466)

Gene Ontology
Function: protein kinase activity; protein serine/threonine kinase activity; binding; catalytic activity; transferase activity; transferase activity, transferring phosphorus-containing groups; kinase activity; nucleoside binding; purine nucleoside binding; adenyl nucleotide binding; adenyl ribonucleotide binding; atp binding
Process: protein amino acid phosphorylation; metabolic process; phosphorylation; phosphate metabolic process; phosphorus metabolic process; cellular metabolic process

References
PMID 15489334, PMID 15592455, PMID 18669648, PMID 18691976, PMID 19369195, PMID 15302935, PMID 17081983, PMID 18088087, PMID 19413330, PMID 16964243, PMID 18083107, PMID 15951569, PMID 19534553, PMID 17389395, PMID 17192257, PMID 7980435, PMID 10523816, PMID 10486203, PMID 9731200, PMID 9819408, PMID 9736715, PMID 9920888, PMID 11004522, PMID 15448698, PMID 15752768, PMID 16428445, PMID 17318175, PMID 19493954, PMID 11440715, PMID 11738041, PMID 12554650